Regulated entity: TIRAP
Type: protein
Organism: Homo sapiens
Identifier: P58753
Protein name: Toll/interleukin-1 receptor domain-containing adapter protein

Curated causal relations that act on it:
- TLR2 (Toll-like receptor 2) up-regulates the activity of TIRAP by binding.
  Evidence (PMID 22664090; Mus musculus): To initiate the innate immune response, Toll-like receptors (TLRs) associate with cytoplasmic adaptor proteins through TIR (Toll/interleukin-1 receptor) domain interactions. The four principal signaling adaptor proteins include MyD88, MAL, TRIF and TRAM, and the fifth protein SARM, involved in negative regulation of TLR pathways, is usually considered a part of the TIR domain-containing adaptor protein group
- TLR4 (Toll-like receptor 4) up-regulates TIRAP by binding.
  Evidence (PMID 11544529; Homo sapiens): Mal (myd88-adapter-like) is required for toll-like receptor-4 signal transduction.
- TLR4 (Toll-like receptor 4) up-regulates the activity of TIRAP by binding.
  Evidence (PMID 11544529; Homo sapiens, HEK-293 cell): Here we describe a protein, Mal (MyD88-adapter-like), which joins MyD88 as a cytoplasmic TlR-domain-containing protein in the human genome. Mal activates NF-_B, Jun amino-terminal kinase and extracellular signal-regulated kinase-1 and -2.
- TLR9 (Toll-like receptor 9) up-regulates the activity of TIRAP by binding.
  Evidence (PMID 22664090; Mus musculus): To initiate the innate immune response, Toll-like receptors (TLRs) associate with cytoplasmic adaptor proteins through TIR (Toll/interleukin-1 receptor) domain interactions. The four principal signaling adaptor proteins include MyD88, MAL, TRIF and TRAM, and the fifth protein SARM, involved in negative regulation of TLR pathways, is usually considered a part of the TIR domain-containing adaptor protein group
- TLRs (protein family: TLR4, TLR3, TLR5, TLR2, TLR1, TLR10, TLR9, TLR8, TLR7, TLR6) up-regulates the activity of TIRAP by binding.
  Evidence (PMID 20404851; Homo sapiens): These differences are explained by the discovery of TIR domain'containing adaptor molecules, including MyD88, TIRAP (Mal), TRIF and TRAM, which are recruited by distinct TLRs and activate distinct signaling pathways
- CLIP1 (CAP-Gly domain-containing linker protein 1) down-regulates the activity of TIRAP by binding.
  Evidence (PMID 29222167; Homo sapiens, HEK-293FT cell): CLIP170 promotes ubiquitination and degradation of TIRAP
- RNF216 (E3 ubiquitin-protein ligase RNF216) destabilizes TIRAP by ubiquitination.
  Evidence (PMID 16968706; Homo sapiens, HEK-293 cell): Triad3A promotes proteolytic degradation of adapter proteins. A, Triad3A promotes down-regulation of TIRAP, TRIF, and RIP1 proteins.